MNXR179152: Imidazoleglycerol-phosphate dehydratase

Reaction: episterol ester, yeast-specific (MNXM11496) = 3-(imidazol-4-yl)-2-oxopropyl phosphate (MNXM1456) + H2O (WATER)
Not balanced or not checked.
Compounds:
- episterol ester, yeast-specific (MNXM11496; seedM:cpd16880)
- 3-(imidazol-4-yl)-2-oxopropyl phosphate (MNXM1456; chebi:57766), C6H7N2O5P, charge -2, SMILES O=C(COP(=O)([O-])[O-])CC1=CNC=N1
- H2O (WATER; mnx:WATER), H2O, charge 0, SMILES [H]O[H]

The same reaction in each source database:
- ModelSEED rxn30136 (Imidazoleglycerol-phosphate dehydratase; HIS3): episterol ester, yeast-specific = H2O + imidazole acetol-phosphate
